# trans-Delta2-Meromycolyl-[acyl-carrier protein]
KEGG compound C22022

Reactions:
Meromycolyl-[acyl-carrier protein] + NAD+ <=> trans-Delta2-Meromycolyl-[acyl-carrier protein] + NADH + H+ (R12236, EC 1.3.1.118)
